Compound: Ophthalmate
KEGG compound C21016
Also called: gamma-L-Glutamyl-L-2-aminobutyrylglycine

## Properties
* Formula: C11H19N3O6
* Exact mass: 289.1274
* Mol weight: 289.29

## Reactions
* ATP + gamma-L-Glutamyl-L-2-aminobutyrate + Glycine <=> ADP + Orthophosphate + Ophthalmate (R10994, EC 6.3.2.3)

## Pathways
* Cysteine and methionine metabolism (map00270)
* Metabolic pathways (map01100)

## Cross-references
* PubChem: 254741470
